Pathway figure: Preparation and application of PC capsules for promoting wound healing in diabetic mice
Paper: PMC11786704
Automatic matches of the figure's words to Homo sapiens gene names (unchecked): PC, MICE, BAX, MT-CO2
